SK&F 77434
organism not stated, Comparative Toxicogenomics Database, MeSH C067114

SK&F 77434 affects the expression of protein:
- DRD1 (PMID 11919663)
